Ortholog: succinoglycan biosynthesis protein ExoI
KEGG ortholog K16561
Symbol: exoI

[Functional classification]
* KEGG Orthology (KO) > Not Included in Pathway or Brite > Unclassified: metabolism > Glycan metabolism

[Cross-references]
* COG: COG1525

[References]
* Skorupska A et al. Rhizobial exopolysaccharides: genetic control and symbiotic functions. Microb Cell Fact 5:7 (2006) PMID:16483356
